MNXR122693: RXN-9192.c

Reaction: acetyl-CoA + (2E)-geraniol = (2E)-geranyl acetate + CoA
Mass and charge balanced.
Compounds:
- acetyl-CoA (MNXM1104266; chebi:57288), C23H34N7O17P3S, charge -4, SMILES CC(=O)SCCNC(=O)CCNC(=O)[C@H](O)C(C)(C)COP(=O)([O-])OP(=O)([O-])OC[C@H]1O[C@@H](N2C=NC3=C2N=CN=C3N)[C@H](O)[C@@H]1OP(=O)([O-])[O-]
- (2E)-geraniol (MNXM740315; chebi:17447), C10H18O, charge 0, SMILES CC(C)=CCC/C(C)=C/CO
- (2E)-geranyl acetate (MNXM1372108; chebi:5331), C12H20O2, charge 0, SMILES CC(=O)OC/C=C(\C)CCC=C(C)C
- CoA (MNXM727276; chebi:57287), C21H32N7O16P3S, charge -4, SMILES CC(C)(COP(=O)([O-])OP(=O)([O-])OC[C@H]1O[C@@H](N2C=NC3=C2N=CN=C3N)[C@H](O)[C@@H]1OP(=O)([O-])[O-])[C@@H](O)C(=O)NCCC(=O)NCCS
EC numbers: 2.3.1.84 (alcohol O-acetyltransferase)

The same reaction in each source database:
- MetaCyc RXN-9192: acetyl-CoA + geraniol => geranyl acetate + coenzyme A
- Rhea 64624: (2E)-geraniol + acetyl-CoA = (2E)-geranyl acetate + CoA
- ModelSEED rxn25433 (RXN-9192.c): Acetyl-CoA + Geraniol = CoA + Geranyl acetate
